Pathway figure: Gene Ontology Groups and Signaling Pathways Regulating the Process of Avian Satellite Cell Differentiation
Paper: Gene Ontology Groups and Signaling Pathways Regulating the Process of Avian Satellite Cell Differentiation. Afsaneh Golkar-Narenji, et al. Genes (Basel). 2022 Feb;13(2):242. PMC8871586, F8
Text mining of the figure suggests these Homo sapiens genes: TPM1, TPM2, TPM3, TPM4, DMD, TMOD1, NEB, MYBPC1, MYBPC2, MYBPC3, ACTN4, ACTN2, ACTN3, DES, VIM, TTN, TCAP, MYOM1

Caption: Striated Muscle Contraction Pathway. Colours map expression changes of genes; green colour—statistically significant increase in expression, red colour—statistically significant decrease in expression, white colour—statistically insignificant. The box in the pathway that corresponds to a given gene was divided into three parts, coloured separately according to the gene expression comparisons. Graph was produced using Cytoscape (v. 3.7.2) with RCy3 library.
